Data on one enzyme class from the literature (BRENDA) (part 5 of 11)
Reaction: Limited hydrolysis of proteins of the neuroexocytosis apparatus, synaptobrevin (also known as neuronal vesicle-associated membrane protein, VAMP), synaptosome-associated protein of 25 kDa (SNAP25) or syntaxin. No detected action on small molecule substrates

Roxas-Duncan, V.; Enyedy, I.; Montgomery, V.A.; Eccard, V.S.; Carrington, M.A.; Lai, H.; Gul, N.; Yang, D.C.; Smith, L.A. Identification and biochemical characterization of small-molecule inhibitors of Clostridium botulinum neurotoxin serotype A (2009), Antimicrob. Agents Chemother., 53, 3478-3486.
Organisms: Clostridium botulinum
Inhibitors (-): 7-((4-nitroanilino)(phenyl)methyl)-8-quinolinol (NSC 1010); CB 7969312 (the quinolinol-based analogue effectively neutralizes BoNT/A toxicity, ex vivo protection at 500 nM); inhibitor virtual screening performed by computationally docking compounds of the NCI database into the active site of BoNT/A light chain, inhibition studies in neuroblastoma N2a cell-based and tissue-based mouse phrenic nerve hemidiaphragm assays, overview. Five quinolinol-based analogues effectively neutralize BoNT/A toxicity, with CB 7969312 exhibiting ex vivo protection at 500 nM

Poras, H.; Ouimet, T.; Orng, S.V.; Fournie-Zaluski, M.C.; Popoff, M.R.; Roques, B.P. Detection and quantification of botulinum neurotoxin type A by a novel rapid in vitro fluorimetric assay (2009), Appl. Environ. Microbiol., 75, 4382-4390.
Organisms: Clostridium botulinum
Natural substrates and products: SNAP-25 + H2O -> ? (i.e. 25-kDa synaptosome-associated protein, is involved in acetylcholine release at the neuromuscular junction)
Substrates and products: Ac-IIGNLRH(Nle)ALD(Nle)GNEIDTQNRQIDRI(Nle)EKADSNKTRIDEAN(pNO2-Phe)RA(1-pyrenylalanine)K(Nle)L-NH2 + H2O -> Ac-IIGNLRH(Nle)ALD(Nle)GNEIDTQNRQIDRI(Nle)EKADSNKTRIDEAN(pNO2-Phe) + RA(1-pyrenylalanine)K(Nle)L-NH2 (i.e. peptide PL51, a SNAP-25-NH2in which all methionines were replaced by nonoxidizable Nle); Ac-IIGNLRHMALDMGNEIDTQNRQIDRIMEKADSNKTRIDEAN(pNO2-Phe)RA(1-pyrenylalanine)K(Nle)L-NH2 + H2O -> Ac-IIGNLRHMALDMGNEIDTQNRQIDRIMEKADSNKTRIDEAN(pNO2-Phe) + RA(1-pyrenylalanine)K(Nle)L-NH2 (i.e. peptide PL50, a SNAP-25-NH2 acetylated at positions 156 to 203 [(pNO2-Phe)197, (1-pyrenylalanine)200, Nle202]); Ac-KSDSNKTRIDEAN(pNO2-Phe)RA(1-pyrenylalanine)K(Nle)LGSG-NH2 + H2O -> Ac-KSDSNKTRIDEAN(pNO2-Phe) + RA(1-pyrenylalanine)K(Nle)LGSG-NH2; Ac-SNKTRIDEAN(1-pyrenylalanine)RA(pNO2-Phe)K(Nle)L-NH2 + H2O -> Ac-SNKTRIDEAN(1-pyrenylalanine) + RA(pNO2-Phe)K(Nle)L-NH2; Ac-SNKTRIDEAN(pNO2-Phe)RA(1-pyrenylalanine)K(Nle)L-NH2 + H2O -> Ac-SNKTRIDEAN(pNO2-Phe) + RA(1-pyrenylalanine)K(Nle)L-NH2; Ac-SNKTRIDEANQRATK(Nle)L-NH2 + H2O -> Ac-SNKTRIDEANQ + RATK(Nle)L-NH2; development of internally quenched fluorescent substrates containing the fluorophore/repressor pair pyrenylalanine/4-nitrophenylalanine for a sensitive assay method. (pNO2-Phe) and (1-pyrenylalanine) are, respectively, introduced at positions 197 and 200 of the cleavable fragment, amino acids 187 to 203, of SNAP-25, with norleucine at position 202 [Nle202], which is acetylated at its N terminus and amidated at its C-terminus. Sensitivity is increased when the peptide sequence of the previous substrate is lengthened to account for exosite binding to BoNT/A, substrate specificity and assay optimization, overview; SNAP-25 + H2O -> ? (i.e. 25-kDa synaptosome-associated protein); SNKTRIDEANQRATKML + H2O -> SNKTRIDEANQ + RATKML
Metals and ions: Zn2+
KM: 0.00013 mM for Ac-IIGNLRH(Nle)ALD(Nle)GNEIDTQNRQIDRI(Nle)EKADSNKTRIDEAN(pNO2-Phe)RA(1-pyrenylalanine)K(Nle)L-NH2 (pH 7.4, 37°C); 0.00079 mM for Ac-IIGNLRHMALDMGNEIDTQNRQIDRIMEKADSNKTRIDEAN(pNO2-Phe)RA(1-pyrenylalanine)K(Nle)L-NH2 (pH 7.4, 37°C); 0.011 mM for Ac-KSDSNKTRIDEAN(pNO2-Phe)RA(1-pyrenylalanine)K(Nle)LGSG-NH2 (pH 7.4, 37°C); 0.013 mM for Ac-SNKTRIDEAN(pNO2-Phe)RA(1-pyrenylalanine)K(Nle)L-NH2 (pH 7.4, 37°C)
kcat: 0.79 s-1 for Ac-SNKTRIDEAN(pNO2-Phe)RA(1-pyrenylalanine)K(Nle)L-NH2 (pH 7.4, 37°C); 1.01 s-1 for Ac-KSDSNKTRIDEAN(pNO2-Phe)RA(1-pyrenylalanine)K(Nle)LGSG-NH2 (pH 7.4, 37°C); 1.15 s-1 for Ac-IIGNLRH(Nle)ALD(Nle)GNEIDTQNRQIDRI(Nle)EKADSNKTRIDEAN(pNO2-Phe)RA(1-pyrenylalanine)K(Nle)L-NH2 (pH 7.4, 37°C); 2.08 s-1 for Ac-IIGNLRHMALDMGNEIDTQNRQIDRIMEKADSNKTRIDEAN(pNO2-Phe)RA(1-pyrenylalanine)K(Nle)L-NH2 (pH 7.4, 37°C)
kcat/KM: 61 mM-1 s-1 for Ac-SNKTRIDEAN(pNO2-Phe)RA(1-pyrenylalanine)K(Nle)L-NH2 (pH 7.4, 37°C); 92 mM-1 s-1 for Ac-KSDSNKTRIDEAN(pNO2-Phe)RA(1-pyrenylalanine)K(Nle)LGSG-NH2 (pH 7.4, 37°C); 2630 mM-1 s-1 for Ac-IIGNLRHMALDMGNEIDTQNRQIDRIMEKADSNKTRIDEAN(pNO2-Phe)RA(1-pyrenylalanine)K(Nle)L-NH2 (pH 7.4, 37°C); 8850 mM-1 s-1 for Ac-IIGNLRH(Nle)ALD(Nle)GNEIDTQNRQIDRI(Nle)EKADSNKTRIDEAN(pNO2-Phe)RA(1-pyrenylalanine)K(Nle)L-NH2 (pH 7.4, 37°C)
pH optimum: 7.4 (assay at)
Temperature optimum: 37 °C (assay at)
Application: medicine (BoNT/A is widely used as a therapeutic agent and to reduce wrinkles. The toxin is used at very low doses, which have to be accurately quantified); botulinum neurotoxin type A is the most poisonous substance known to humans and is a potential bioterrorism agent

De Medici, D.; Anniballi, F.; Wyatt, G.M.; Lindstroem, M.; Messelhaeusser, U.; Aldus, C.F.; Delibato, E.; Korkeala, H.; Peck, M.W.; Fenicia, L. Multiplex PCR for detection of botulinum neurotoxin-producing clostridia in clinical, food, and environmental samples (2009), Appl. Environ. Microbiol., 75, 6457-6461.
Organisms: Clostridium botulinum
Cloning: bont/F, bont/A, and bont/B genes, DNA and amino acid sequence determination and analysis, comparisons, and phylogenetic analysis; bont/F, bont/A, and bont/B genes, DNA and amino acid sequence determination and analysis, phylogenetic analysis

Lin, G.; Tepp, W.H.; Pier, C.L.; Jacobson, M.J.; Johnson, E.A. Expression of the Clostridium botulinum A2 neurotoxin gene cluster proteins and characterization of the A2 complex (2010), Appl. Environ. Microbiol., 76, 40-47.
Organisms: Clostridium botulinum
Source tissue: expression analysis of BoNT/A2 and of BoNT/A2 toxin complexes in Clostridium botulinum strains comprising subtypes A1, A2, A3, A4, and B, immunohistochemic analysis, overview
Cloning: expression of the Clostridium botulinum A2 neurotoxin orfX gene cluster proteins ORFX1, ORFX3, P47, and the middle part of NTNH from Clostridium botulinum A2 strain Kyoto F, and NTNH of Clostridium botulinum A1 strain ATCC 3502 in Escherichia coli strain CA434 and in a Clostridium botulinum expression system involving type A transposon Tn916 mutant strain LNT01, expression analysis of orfX cluster genes in native A2 strain, overview
Purification: native BoNT/A2 toxin complex and BoNT/A2 from Clostridium botulinum A2 strain by ammonium sulfate fractionation, and by two different steps of each anion exchange and cation exchange chromatographies

Raphael, B.H.; Choudoir, M.J.; Luquez, C.; Fernandez, R.; Maslanka, S.E. Sequence diversity of genes encoding botulinum neurotoxin type F (2010), Appl. Environ. Microbiol., 76, 4805-4812.
Organisms: Clostridium baratii, Clostridium botulinum
Cloning: gene bont/F, subtype F7, DNA and amino acid sequence determination and analysis, phylogenetic analysis [Clostridium baratii]; genes bont, 6 subtypes, DNA and amino acid sequence determination and analysis, sequence comparisons. The genes from proteolytic, group I, strains form subtypes F1 through F5, while the genes from nonproteolytic, group II, strains form subtype F6, phylogenetic analysis [Clostridium botulinum]; genes bont, 6 subtypes, DNA and amino acid sequence determination and analysis. The genes from proteolytic, group I, strains form subtypes F1 through F5, while the genes from nonproteolytic, group II, strains form subtype F6, phylogenetic analysis [Clostridium botulinum]

Muraro, L.; Tosatto, S.; Motterlini, L.; Rossetto, O.; Montecucco, C. The N-terminal half of the receptor domain of botulinum neurotoxin A binds to microdomains of the plasma membrane (2009), Biochem. Biophys. Res. Commun., 380, 76-80.
Organisms: Clostridium botulinum
Natural substrates and products: BoNT/A binds to peripheral cholinergic nerve terminals, causing their inhibition, rapidly and with high specificity via its receptor binding, heavy chain domain termed HC. BoNT/A interacts specifically with polysialogangliosides and with a luminal loop of the synaptic vesicle protein SV2 via the C-terminal half of HC, while the N-terminal half of it binds to sphingomyelin-enriched membrane microdomains and shows defined interaction with phosphatidylinositol phosphates, that might play a role in the correct positioning of the toxin for the subsequent low pH-driven membrane insertion of translocation domain sHN. Molecular modelling of Hc-N/A membrane binding, overview
Localisation: the toxin binds to host plasma membrane of epithelial or neuronal cells, overview. Molecular modelling of Hc-N/A membrane binding via sphingomyelin-enriched membrane microdomains and phosphatidylinositol phosphates, overview
Cloning: expression of tagged heavy chain domain, as EGFP-Hc-N/A or mCherry-Hc-N/A, in Escherichia coli strain BL21(DE3)
Application: medicine (BoNT/A is largely employed in human therapy because of its specific inhibition of peripheral cholinergic nerve terminals)

Chang, T.W.; Blank, M.; Janardhanan, P.; Singh, B.R.; Mello, C.; Blind, M.; Cai, S. In vitro selection of RNA aptamers that inhibit the activity of type A botulinum neurotoxin (2010), Biochem. Biophys. Res. Commun., 396, 854-860.
Organisms: Clostridium botulinum
Metals and ions: Zn2+ (a zinc-metallopeptidase)
Inhibitors (-): identification of three RNA aptamers from a ssDNA random library through SELEX-process, which bind strongly to the light chain of type A BoNT and inhibit the endopeptidase activity, with IC50 in low nM range. Inhibition kinetic studies reveal low nM KI and non-competitive nature of their inhibition, enzyme docking study, and inhibition kinetics, overview; S132B-C11 (a RNA aptamer that inhibits the enzyme's endopeptidase activity in a non-competitive manner. The core sequence is GACAGCGUGCCUAGAAGUCCAAGCUUAAAUAACCACGCUCGACAAGC, structure, overview); S132B-C12 (a RNA aptamer that inhibits the enzyme's endopeptidase activity in a non-competitive manner. The core sequence is ACAACCCGGAACAACGUCUAACAGUGUACCAUAACCCGGCAUUCA, structure, overview); S132B-C22 (a RNA aptamer that inhibits the enzyme's endopeptidase activity in a non-competitive manner. The core sequence is AUUCGGGCCCAGGAACCAACUAUAUAAAUGUCCCGAAUGCUUCGACG, structure, overview)
Function: malfunction (the endopeptidase activity of light chain domain of BoNT causes inhibition of the neurotransmitter release and the flaccid paralysis that leads to lethality in botulism in the host)
Subunits: BoNTs are proteins comprised of three functional domains, the light chains, LCs, the heavy chain, HC, and the translocation HN of the LC into the cell cytoplasm
Molecular weight: 150000 Da
Application: drug development (RNA aptamers are a unique group of molecules acting as therapeutics and as an antidote against botulism); medicine (RNA aptamers are a unique group of molecules acting as therapeutics and as an antidote against botulism)

Henkel, J.S.; Jacobson, M.; Tepp, W.; Pier, C.; Johnson, E.A.; Barbieri, J.T. Catalytic properties of botulinum neurotoxin subtypes A3 and A4 (2009), Biochemistry, 48, 2522-2528.
Organisms: Clostridium botulinum
Substrates and products: substrate specificities of the BoNT light chain subtypes, overview. The LC subtypes perform autolytic cleavage. Each LC/A subtype possesses the di-tyrosine autocleavage site, which indicate that residues in addition to the cleavage site are necessary for autocleavage. Control LC, LC/A1 DYM, contains mutations to cleavage site residues, Y250A and Y251A, which abrogates autocatalysis in LC/A1; SNAP-25 + H2O -> ? (i.e. 25-kDa synaptosome-associated protein, substrate of light chains of BoNT/A1, BoNT/A2, BoNT/A3, and BoNT/A4); SNAP-25-derived peptide + H2O -> ? (i.e. HA-tagged SNAP25(141-206) or HA-tagged mutant SNAP25(141-206)-R198A, substrate of light chains of BoNT/A1, BoNT/A2, BoNT/A3, and BoNT/A4)
Metals and ions: Zn2+ (the N-terminal A domain, i.e. light chain, LC, is a 50 kDa zinc metalloprotease with the characteristic thermolysin-family zinc coordination motif HExxH)
KM: Michaelis-Menten kinetics, overview
Localisation: the C-terminal B domain, i.e. heavy chain, HC, is composed of two functional domains that are involved in receptor recognition and translocation of the light chain across the host cell endosomal membrane
pH optimum: 7.6 (assay at)
Temperature optimum: 37 °C (assay at)
Cloning: expression of His6-tagged light chains of thr BoNT subtypes in Escherichia coli
Purification: recombinant His6-tagged light chains of the BoNT subtypes from Escherichia coli by nickel affinity chromatography
Application: medicine (BoNTs are among the most useful reagents to treat neuromuscular afflictions)

Fu, Z.; Chen, C.; Barbieri, J.T.; Kim, J.J.; Baldwin, M.R. Glycosylated SV2 and gangliosides as dual receptors for botulinum neurotoxin serotype F (2009), Biochemistry, 48, 5631-5641.
Organisms: Clostridium botulinum
Natural substrates and products: BoNTs bind motor neurons via ganglioside-protein dual receptors, i.e. two HCR/F binding glycans: ganglioside GD1a and oligosaccharides containing an N-acetyllactosamine core, HCR/F binds synaptic vesicle glycoproteins through the keratan sulfate moiety of SV2, structure-function properties of BoNT/F host receptor interactions, dual receptors for BoNT/F, overview. Deglycosylation of glycoproteins disrupts the interaction with HCR/F, while the binding of HCR/B to its cognate receptor, synaptotagmin I, is unaffected. Mutations within the putative ganglioside binding pocket of HCR/F decrease binding to gangliosides, synaptic vesicle protein complexes, and primary rat hippocampal neurons, overview
pH optimum: 7.4 (receptor binding assay at)
Temperature optimum: 37 °C (receptor binding assay at)
Crystal structure: receptor binding domains of BoNT/A and BoNT/F

Kukreja, R.V.; Sharma, S.K.; Singh, B.R. Molecular basis of activation of endopeptidase activity of botulinum neurotoxin type E (2010), Biochemistry, 49, 2510-2519.
Organisms: Clostridium botulinum
Natural substrates and products: 25-kDa synaptosome-associated protein + H2O -> ? (i.e. SNAP-25)
Activators (+): nicking of the single chain BoNT/E to the dichain form is associated with 100fold increase in toxicity, activation mechanism of botulinum neurotoxin type E upon nicking and subsequent reduction of disulfide bond, overview
Function: malfunction (BoNT acts on the host neuromuscular junction by blocking the release of the neurotransmitter acetylcholine, thereby resulting in flaccid muscle paralysis)
Post-translational modification: proteolytic modification (BoNTs are synthesized as single inactive polypeptide chains that are cleaved by endogenous or exogenous proteases to generate the active dichain form of the toxin. Nicking of the single chain BoNT/E to the dichain form is associated with 100fold increase in toxicity)
pH optimum: 7.6 (assay at)
Temperature optimum: 37 °C (assay at)
Temperature range: 25-50 °C (20% of maximal activity at 20°C, as the temperature is increased to 45°C, the endopeptidase activity dramatically decreases to 21% cleavage of SNAP-25, but at 50°C its enzymatic activity increases again to 64% cleavage of SNAP-25, 4% of maximal activity at 60°C)
Thermal stability: thermodynamic parameters for temperature-induced denaturation of BoNT/E, overview

Schmitt, J.; Karalewitz, A.; Benefield, D.A.; Mushrush, D.J.; Pruitt, R.N.; Spiller, B.W.; Barbieri, J.T.; Lacy, D.B. Structural analysis of botulinum neurotoxin type G receptor binding (2010), Biochemistry, 49, 5200-5205.
Organisms: Clostridium botulinum
Natural substrates and products: botulinum neurotoxin binds host peripheral neurons at the neuromuscular junction through a dual-receptor mechanism that includes interactions with ganglioside and protein receptors. The receptor identities vary depending on BoNT serotype. BoNT/B and BoNT/G bind the luminal domains of synaptotagmin I and II, homologous synaptic vesicle proteins, structure analysis of BoNT/G binding to Syt andGT1b, overview
Subunits: structure comparisons of BoNT/G HCR, BoNT/A HCR, and BoNT/B HCR, modelling, overview
Crystal structure: purified recombinant His-tagged BoNT/G HCR, hanging drop vapour diffusion method, 11.5 mg/mL protein in mother liquor containing 12-15% w/v PEG 3350, 20 mM Bis-Tris buffer, pH 5.75-6.5, and 20-25 mM MgCl, X-ray diffraction structure determination and analysis at 2.0 A resolution, modelling
Cloning: expression of recombinant His-tagged and/or FLAG-tagged heavy chains, BoNT/G HCR, BoNT/A HCR, and BoNT/B HCR, in Escherichia coli strain BL21(DE3)
Purification: recombinant His-tagged and/or FLAG-tagged heavy chains, BoNT/G HCR, BoNT/A HCR, and BoNT/B HCR, from Escherichia coli by nickel affinity chromatography and gel filtration

Moghaddam, M.M.; Mousavi, L.; Shokrgozar, M.A.; Amani, J.; Nazariyan, S.; Azari, S. Cloning and expression of a region of vesicle associated membrane protein2 (VAMP2) gene and its use as a recombinant peptide substrate for assaying clostridial neurotoxins in contaminated biologicals (2010), Biologicals, 38, 113-119.
Organisms: Clostridium botulinum
Natural substrates and products: VAMP2 + H2O -> ? (i.e. intracellular vesicle associated membrane protein 2)
Substrates and products: VAMP2 peptide + H2O -> ? (a synthetic peptide substrate representing amino acid residues 60-94 of the intracellular vesicle associated membrane protein 2, i.e. VAMP2, recombinant GST fusion protein and commercial preparation as substrates with equal activity for BONT/B)
pH optimum: 7.4 (assay at)
Temperature optimum: 37 °C (assay at)
Purification: native BONT/B from Clostridium botulinum by ion exchange chromatography
Application: analysis (the recombinant VAMP2 peptide substrate can be used as in vitro bioassay for the detection of BONT/B in food samples and provide a relevant replacement assay for the estimation of the toxin potency in contaminated therapeutic preparations)

Mansour, A.A.; Mousavi, S.L.; Rasooli, I.; Nazarian, S.; Amani, J.; Farhadi, N. Cloning, high level expression and immunogenicity of 1163-1256 residues of C-terminal heavy chain of C. botulinum neurotoxin type E (2010), Biologicals, 38, 260-264.
Organisms: Clostridium botulinum
Substrates and products: recombinant BoNT/E fragment HC1163-1256 binds synaptotagmin and gangliosides, the expressed and purified HC1163-1256 protein retains a functionally active conformation
Cloning: expression of His-tagged BoNT/E fragment, composed by the 1163-1256 residues of botulinum type E neurotoxin HC gene and termed HC1163-1256, in Escherichia coli strain BL21(DE3)
Purification: recombinant His-tagged BoNT/E fragment HC1163-1256 from Escherichia coli strain BL21(DE3) by nickel affinity chromatography

Salzameda, N.T.; Barbieri, J.T.; Janda, K.D. Synthetic substrate for application in both high and low throughput assays for botulinum neurotoxin B protease inhibitors (2009), Bioorg. Med. Chem. Lett., 19, 5848-5850.
Organisms: Clostridium botulinum
Substrates and products: Ac-ERDQKLSELDDRADALQAG-(7-methoxy-4-methylcoumaryl)Lys-SQ-diaminopropionic acid(2,4-dinitrophenyl)-ESSAAKLKRKYWWKNLK-NH2 + H2O -> ? (development of a FRET peptide substrate, based on the native substrate binding site of human VAMP2 residues 55-94, and evaluation for enzymatic cleavage by the BoNT/B light chain protease, overview. For the synthesis position 74 is mutated to Lys in order to couple 7-methoxycoumarin-4-acetic acid, MCA, to the amine via an amide bond, in part to aid in the flexibility of the MCA to allow free rotation away from the active site and not affect binding and/or cleavage of the peptide. At position 77 the native Phe is replaced with the unnatural amino acid diaminopropionic acid to facilitate coupling of 2,4-dinitrophenyl to the peptide. Thr79 is mutated to a serine increasing kcat 2fold without affecting Km); VAMP2 + H2O -> ? (human VAMP2 substrate, i.e. vesicle-associated membrane protein 2)
Metals and ions: Zn2+ (BoNT/B is a zinc endopeptidase)
KM: 0.0016 mM for VAMP2 (pH 7.4, 22°C); 0.0709 mM for Ac-ERDQKLSELDDRADALQAG-(7-methoxy-4-methylcoumaryl)Lys-SQ-diaminopropionic acid(2,4-dinitrophenyl)-ESSAAKLKRKYWWKNLK-NH2 (pH 7.4, 22°C)
kcat: 1 s-1 for VAMP2 (pH 7.4, 22°C); 3.81 s-1 for Ac-ERDQKLSELDDRADALQAG-(7-methoxy-4-methylcoumaryl)Lys-SQ-diaminopropionic acid(2,4-dinitrophenyl)-ESSAAKLKRKYWWKNLK-NH2 (pH 7.4, 22°C)
pH optimum: 7.4 (assay at)
Temperature optimum: 22 °C (assay at room temperature)

Warner, M.G.; Grate, J.W.; Tyler, A.; Ozanich, R.M.; Miller, K.D.; Lou, J.; Marks, J.D.; Bruckner-Lea, C.J. Quantum dot immunoassays in renewable surface column and 96-well plate formats for the fluorescence detection of botulinum neurotoxin using high-affinity antibodies (2009), Biosens. Bioelectron., 25, 179-184.
Organisms: Clostridium botulinum
Substrates and products: development of a fluorescence sandwich immunoassay for BoNT activity determination, using serotype BoNT/A, demonstration of its application in both 96-well plate- and bead-based assay formats, both involving a solid substrate, overview
Subunits: three-dimensional structure of BoNT showing the catalytic, translocation, and receptor-binding domains, overview

Pannek, J.; Goecking, K.; Bersch, U. Long-term effects of repeated intradetrusor botulinum neurotoxin A injections on detrusor function in patients with neurogenic bladder dysfunction (2009), BJU Int., 104, 1246-1250.
Organisms: Clostridium botulinum
Application: medicine (BoNT-A treatment of bladder of human hosts, patients with neurogenic bladder dysfunction, improves bladder capacity, reflex volume, continence status, and detrusor compliance, maximum detrusor pressure iss significantly reduced, long-term effects of repeated intradetrusor BoNT-A injections on detrusor function in human hosts result in a succes rate of 74%, overview)

Hill, K.K.; Xie, G.; Foley, B.T.; Smith, T.J.; Munk, A.C.; Bruce, D.; Smith, L.A.; Brettin, T.S.; Detter, J.C. Recombination and insertion events involving the botulinum neurotoxin complex genes in Clostridium botulinum types A, B, E and F and Clostridium butyricum type E strains (2009), BMC Biol., 7, 66.
Organisms: Clostridium botulinum, Clostridium butyricum
Cloning: botulinum neurotoxin complex bont genes from different strains, genotyping and phylogenetic analysis, overview [Clostridium botulinum]; botulinum neurotoxin complex bont genes from different strains, genotyping and phylogenetic analysis, overview. Synteny among proteolytic, group I, strains or nonproteolytic, group II, strains but not between the two groups [Clostridium butyricum]

Scotcher, M.C.; Johnson, E.A.; Stanker, L.H. Characterization of the epitope region of F1-2 and F1-5, two monoclonal antibodies to botulinum neurotoxin type A (2009), Hybridoma, 28, 315-325.
Organisms: Clostridium botulinum, Clostridium botulinum ATCC 3502
Subunits: the transmembrane domain comprises residues A449 to I873, and the receptor binding domain residues I874 to L1296. Epitope tagging by specific antibodies, recombinant peptide fragment binding experiments, the epitopes for antibodies F1-2 and F1-5 are located between amino acids R564 and S793 on the toxin heavy chain, overview [Clostridium botulinum]
Cloning: expression of N-terminally GST-tagge BoNT/A peptide fragments [Clostridium botulinum]

Shone, C.; Agostini, H.; Clancy, J.; Gu, M.; Yang, H.H.; Chu, Y.; Johnson, V.; Taal, M.; McGlashan, J.; Brehm, J.; Tong, X. Bivalent recombinant vaccine for botulinum neurotoxin types A and B based on a polypeptide comprising their effector and translocation domains that is protective against the predominant A and B subtypes (2009), Infect. Immun., 77, 2795-2801.
Organisms: Clostridium botulinum
Variants: E224Q/H227Y (the mutation removes the endopeptidase activity of BoNT/A LH fragment); E231Q/H234Y (the mutation removes the endopeptidase activity of BoNT/B LH fragment)
Subunits: enzyme model with light chain LC or effector domain, showing the catalytic activity, heavy chain HC binding domain binding to neuronal receptors, after which the HN translocation domain mediates the entry of the light chain into the nerve cell
pH optimum: 7.4 (assay at)
Temperature optimum: 37 °C (assay at)
Cloning: catalytically inactive, mutated fragments, designated LHN, comprise the light chain and translocation domains of each neurotoxin and are devoid of any neuron-binding activity. Using codon-optimized genes, LHN fragments, derived from BoNT serotype A, are expressed in Escherichia coli in high yield as soluble proteins; catalytically inactive, mutated fragments, designated LHN, comprise the light chain and translocation domains of each neurotoxin and are devoid of any neuron-binding activity. Using codon-optimized genes, LHN fragments, derived from BoNT serotype B, are expressed in Escherichia coli in high yield as soluble proteins; catalytically inactive, mutated fragments, designated LHN, comprise the light chain and translocation domains of each neurotoxin and are devoid of any neuron-binding activity. Using codon-optimized genes, LHN fragments, derived from BoNT serotypes A and B, are expressed in Escherichia coli in high yield as soluble proteins
Purification: native BoNT/A1 and BoNT/A3, by ultrafiltration, hydrophobic interaction and anion exchange chromatography, followed by hydroxyapatite chromatography and dialysis; native BoNT/A1, BoNT/A3, BoNT/B1, and BoNT/B4 from strains ATCC 3502, NCTC 2012, Okra, and Eklund 17B strains, respectively, by ultrafiltration, hydrophobic interaction and anion exchange chromatography, followed by hydroxyapatite chromatography and dialysis; native BoNT/B1, and BoNT/B4 by ultrafiltration, hydrophobic interaction and anion exchange chromatography, followed by hydroxyapatite chromatography and dialysis
Application: medicine (LHN/A vaccine protects mice against challenge with BoNT/A subtypes A1, A2, and A3); medicine (LHN/A vaccine protects mice against challenge with BoNT/A subtypes A1, A2, and A3,the LHN/B vaccine is also highly efficacious); medicine (LHN/B vaccine protects mice against challenge with BoNT/A subtypes A1, A2, and A3)

Cheng, L.W.; Stanker, L.H.; Henderson, T.D.; Lou, J.; Marks, J.D. Antibody protection against botulinum neurotoxin intoxication in mice (2009), Infect. Immun., 77, 4305-4313.
Organisms: Clostridium botulinum
Substrates and products: SNAP-25 + H2O -> ? (i.e. 25-kDa synaptosome-associated protein); SNAPtide + H2O -> ? (i.e. SNAPtide, as recombinant human SNAP25bHA protein expressed in Escherichia coli)
Metals and ions: Zn2+ (required)
Inhibitors (-): monoclonal antibodies F1-2 and F1-40 do not inhibit the catalytic activity of BoNT/A, but inhibit the entry of the toxin into host neuronal cells, leading to reduced toxicity to mice, and block intracellular SNAP25 cleavage, overview
Variants: E224A (the mutation abrogates the catalytic activity of the endopeptidase of BoNT/A); H223A (the mutation abrogates the catalytic activity of the endopeptidase of BoNT/A); H227A (the mutation abrogates the catalytic activity of the endopeptidase of BoNT/A)
pH optimum: 7.4 (assay at)
Temperature optimum: 37 °C (assay at)
Application: drug development (ability of monoclonal antibodies F1-2 and F1-40 to provide therapeutic protection against BoNT/A intoxication in mouse intravenous and oral intoxication models, overview)

Fach, P.; Fenicia, L.; Knutsson, R.; Wielinga, P.R.; Anniballi, F.; Delibato, E.; Auricchio, B.; Woudstra, C.; Agren, J.; Segerman, B.; de Medici, D.; van Rotterdam, B.J. An innovative molecular detection tool for tracking and tracing Clostridium botulinum types A, B, E, F and other botulinum neurotoxin producing Clostridia based on the GeneDisc cycler (2011), Int. J. Food Microbiol., 145, S145-151.
Organisms: Clostridium baratii, Clostridium botulinum, Clostridium butyricum
Application: analysis (development and evaluation of molecular detection tool for tracking and tracing Clostridium botulinum types A, B, E, F and other botulinum neurotoxin producing Clostridia using the real-time PCR-based GeneDisc cycler and BoNTs, overview. No cross reactivity with non human-toxigenic bacteria, Clostridium botulinum types C, D and G) [Clostridium butyricum, Clostridium botulinum, Clostridium baratii]

Silhar, P.; Capkova, K.; Salzameda, N.T.; Barbieri, J.T.; Hixon, M.S.; Janda, K.D. Botulinum neurotoxin A protease: discovery of natural product exosite inhibitors (2010), J. Am. Chem. Soc., 132, 2868-2869.
Organisms: Clostridium botulinum
Natural substrates and products: SNAP-25 + H2O -> ? (i.e. 25-kDa synaptosome-associated protein)
Substrates and products: SNAP-25 + H2O -> ? (i.e. 25-kDa synaptosome-associated protein, the Michaelis complex involves an extensive network of binding interactions ranging from the active site to the opposite surface of the BoNT/A. In the complex, the N-terminal residues of SNAP-25 147-167 form an alpha-helix, imbedded in the rear surface of BoNT/A while the C-terminal residues 201-204 form a distorted beta-strand, and the spanning residues are mostly extended)
Metals and ions: Zn2+ (BoNT/A is a zinc metalloprotease)
Inhibitors (-): (2E)-3-(2,4-dichlorophenyl)-N-hydroxyprop-2-enamide (a synthetic hydroxamate, D-chicoric acid is synergistic with a competitive inhibitor I2 when used in combination); caftaric acid; chlorogenic acid; D-chicoric acid (mechanism of inhibition, overview. The inhibitor binds to an exosite, displays noncompetitive partial inhibition, and is synergistic with a competitive inhibitor I2 when used in combination); L-chicoric acid; analysis of Echinacea components in inhibition of BoNT/A protease, overview; N-hydroxyacetamidoadamantan (a synthetic hydroxamate)
Ki: inhibition kinetics and mechanism of Echinacea components on BoNT/A, overview

Enzyme: EC 3.4.24.69: bontoxilysin.
Roxas-Duncan 2009, Protein: botulinum neurotoxin serotype A, BoNT/A
Roxas-Duncan 2009, Names used: Clostridium botulinum neurotoxin serotype A
Poras 2009, Names used: BoNT/A; botulinum neurotoxin type A
De Medici 2009, Protein: B (A2I2R9), A (Q58GH1) (B (A2I2R9): gene bont/B; a spore-forming bacterium, diverse Bf strains, overview; A (Q58GH1): gene bont/A; a spore-forming bacterium, diverse Af strains, overview)
De Medici 2009, Names used: Botulinum neurotoxin
Lin 2010, Names used: BoNT/A; botulinum neurotoxin type A; Clostridium botulinum A2 neurotoxin
Raphael 2010, Protein: bont /f (Q45851) (gene bont/F; type F strain ATCC 43756, gene bont/F) [Clostridium baratii]; C5IWN7, A (D2KCK3), botF (P30996), A (Q58GH1) (C5IWN7: gene bont/F; proteolytic and nonproteolytic strains, bivalent strains, including Bf and Af, gene bont/A; A (D2KCK3): BoNT/A; botF (P30996): gene bont/F; proteolytic and nonproteolytic strains, bivalent strains, including Bf and Af, gene bont/A; A (Q58GH1): gene bont/A; proteolytic and nonproteolytic strains, bivalent strains, including Bf and Af, gene bont/A) [Clostridium botulinum]
Raphael 2010, Names used: BoNT/A [Clostridium botulinum]; BoNT/F [Clostridium botulinum, Clostridium baratii]; botulinum neurotoxin type A [Clostridium botulinum]; botulinum neurotoxin type F [Clostridium botulinum, Clostridium baratii]
Muraro 2009, Names used: BoNT/A; botulinum neurotoxin a
Chang 2010, Names used: BoNT; BoNT/A; type A BoNT; type A botulinum neurotoxin
Henkel 2009, Protein: BoNT/A1, BoNT/A2, BoNT/A3, and BoNT/A4
Henkel 2009, Names used: BoNT; BoNT/A1; BoNT/A2; BoNT/A3; BoNT/A4; botulinum neurotoxin subtype A3; botulinum neurotoxin subtype A4
Fu 2009, Protein: F (Q57236) (seven BoNT serotypes A-G)
Fu 2009, Names used: botulinum neurotoxin serotype F
Kukreja 2010, Protein: various strains, seven serotypes BoNT A-G
Kukreja 2010, Names used: BoNT/E; botulinum neurotoxin type E
Schmitt 2010, Protein: botG (Q60393) (BoNT serotypes A-G)
Schmitt 2010, Names used: BoNT; Botulinum neurotoxin
Moghaddam 2010, Names used: BoNT/B; botulinum neurotoxin type B
Mansour 2010, Names used: botulinum neurotoxin type E
Salzameda 2009, Names used: BoNT/B; BoNT/B light chain protease; botulinum neurotoxin B protease
Warner 2009, Names used: BoNT/A; Botulinum neurotoxin; botulinum neurotoxin serotype A
Pannek 2009, Names used: BoNT-A; botulinum neurotoxin a
Hill 2009, Protein: types A, B, E and F strains, botulinum neurotoxin complex genes [Clostridium botulinum]; type E strains, botulinum neurotoxin complex genes [Clostridium butyricum]
Hill 2009, Names used: Botulinum neurotoxin [Clostridium butyricum, Clostridium botulinum]
Scotcher 2009a, Names used: BoNT/A [Clostridium botulinum]; botulinum neurotoxin type A [Clostridium botulinum]
Shone 2009, Protein: botB (P10844), botA (P10845) (botB (P10844): BoNT/B; botB (P10844): BoNT/B; BoNT/A1, BoNT/A3, BoNT/B1, and BoNT/B4 from strains ATCC 3502, NCTC 2012, Okra, and Eklund 17B strains, respectively; botA (P10845): BoNT/A)
Shone 2009, Names used: BoNT/A; BoNT/B; botulinum neurotoxin type A; botulinum neurotoxin type B
Cheng 2009, Names used: BoNT serotype A; BoNT/A; Botulinum neurotoxin
Fach 2011, Protein: serum type F strain ATCC 43756, bont genes [Clostridium baratii]; serum type A, B, E and F strains, bont genes [Clostridium botulinum]; serum type E strain ATCC 43755, bont genes [Clostridium butyricum]
Fach 2011, Names used: BoNT [Clostridium butyricum, Clostridium botulinum, Clostridium baratii]; Botulinum neurotoxin [Clostridium butyricum, Clostridium botulinum, Clostridium baratii]
Silhar 2010, Names used: BoNT/A; botulinum neurotoxin A protease